Operon: yghJ
Organism: Escherichia coli K-12 MG1655
Source: RegulonDB 14.5
Location: 3114550-3119112, reverse strand
Promoter sequences: the transcription start is the capital letter

Genes in order:
1. yghJ (b4466): putative mayloidogenic protein

Transcription units:
- yghJ; activated by PdeL. Weak evidence, PMID 34903045.
